MetaCyc pathway class: Coenzyme B/Coenzyme M Regeneration

ModelSEED biochemistry holds 9 reactions in this class.

Broader classes: Cofactor, Prosthetic Group, Electron Carrier, and Vitamin Biosynthesis

Pathways whose reactions all fall in this class (5):
- coenzyme B/coenzyme M regeneration I (methanophenazine-dependent) (5 reactions)
- coenzyme B/coenzyme M regeneration II (ferredoxin-dependent) (1 reactions)
- coenzyme B/coenzyme M regeneration III (coenzyme F420-dependent) (1 reactions)
- coenzyme B/coenzyme M regeneration IV (H2-dependent) (1 reactions)
- coenzyme B/coenzyme M regeneration V (formate-dependent) (1 reactions)